TPD52L3: innate immunity interactions
Curated in InnateDB. Organism: Homo sapiens.

APP physically associates with TPD52L3 (physical association). protein array, PMID 21832049